Organism: Vibrio angustum S14
Source: RegPrecise 3
Regulator type: Transcription factor
Regulation mode: activator (repressor)
Size: 3 genes in 3 operons
Method: comparative genomics reconstruction; positions are relative to the first gene's start codon

Regulated operons:
- PF00903. Site: ACCTCAAGTTTACTCGAGGA at -60 (score 5.9). Genes: PF00903 (VAS14_15449): Glyoxalase/bleomycin resistance protein/dioxygenase.
- wrbA. Site: ACCTCAGGTTAACTTGAGGT at -63 (score 6.7). Genes: wrbA (VAS14_10824): Multimeric flavodoxin.
- nhoA. Site: ACCTCAACTTAACTTGAGGG at -89 (score 6.4). Genes: nhoA (VAS14_11599): N-hydroxyarylamine O-acetyltransferase (EC 2.3.1.118).

Regulon: SoxR regulon
Biological process: Superoxide stress response
Effector: Paraquat
Regulator family: MerR
Regulator locus tag: VAS14_15499
Regulog: SoxR - Vibrionales
